Neisseria meningitidis serogroup b nada protein antigen Drug Metabolism (SMP0128625)

Organism: Homo sapiens
Category: Metabolite Pathway / Metabolic

Compounds and other labels in the diagram:
Amino acids; Antigen; Protein